Regulon: SCO4230 regulon
Organism: Streptomyces coelicolor A3(2)
Source: Abasy Atlas (part 1 of 2)

Activated targets (263):
- SCO2964: weak evidence
- SCO1411: weak evidence
- SCO3369: weak evidence
- SCO3812: weak evidence
- SCO3965: weak evidence
- SCO3966: weak evidence
- SCO3967: weak evidence
- SCO3968: weak evidence
- SCO3140: weak evidence
- SCO3637: weak evidence
- SCO3632: weak evidence
- SCO6288: weak evidence
- SCO6289: weak evidence
- SCO6282, 3-oxoacyl-[acyl-carrier protein] reductase: weak evidence
- SCO6283: weak evidence
- SCO6286: weak evidence
- SCO6284, decarboxylase: weak evidence
- SCO7390: weak evidence
- SCO6268: weak evidence
- SCO7394: weak evidence
- SCO0605: weak evidence
- whiB7 (SCO5190): weak evidence
- SCO0423: weak evidence
- SCO0734: weak evidence
- SCO0555: weak evidence
- SCO2688: weak evidence
- SCO4292: weak evidence
- SCO4297: weak evidence
- SCO4922: weak evidence
- SCO1148: weak evidence
- SCO1729: weak evidence
- SCO4102: weak evidence
- SCO0131: weak evidence
- SCO1957: weak evidence
- SCO4109: weak evidence
- SCO1394: strong evidence
- SCO5746: weak evidence
- SCO4435: weak evidence
- SCO4434: weak evidence
- SCO0951: weak evidence
- sodN (SCO5254), superoxide dismutase: weak evidence
- SCO3954: weak evidence
- SCO3734: weak evidence
- rsrA (SCO5217), anti-sigma factor: weak evidence
- SCO2393: weak evidence
- SCO4021: weak evidence
- SCO2150: weak evidence
- SCO6074: weak evidence
- SCO6250: weak evidence
- SCO7386: weak evidence
- SCO2068, secreted alkaline phosphatase: strong evidence
- SCO6388: weak evidence
- SCO7810: weak evidence
- SCO7650: weak evidence
- SCO4284: weak evidence
- SCO4285: weak evidence
- SCO0140: weak evidence
- SCO4115: weak evidence
- SCO2709: weak evidence
- rpmF1 (SCO5571): weak evidence
- rpmF2 (SCO0436): weak evidence
- SCO3946, cytochrome oxidase subunit II: weak evidence
- SCO3722: weak evidence
- SCO3723: weak evidence
- SCO0856: weak evidence
- SCO3612: weak evidence
- SCO3057: weak evidence
- SCO7531: weak evidence
- SCO7530: weak evidence
- speE2 (SCO3655): weak evidence
- SCO7625: weak evidence
- SCO0711: weak evidence
- SCO0718: weak evidence
- SCO0579: weak evidence
- SCO0573: weak evidence
- SCO2029: weak evidence
- SCO2712: weak evidence
- SCO4501: weak evidence
- SCO1284: weak evidence
- SCO4634: weak evidence
- SCO2482: weak evidence
- SCO3441: weak evidence
- SCO7640: weak evidence
- SCO7642: weak evidence
- SCO6729: weak evidence
- aspS (SCO3795): weak evidence
- SCO4495: weak evidence
- SCO6657: weak evidence
- SCO1196: strong evidence
- SCO3588: weak evidence
- SCO0187, phytoene synthase: weak evidence
- SCO1361: weak evidence
- SCO4396: weak evidence
- SCO4620: weak evidence
- SCO5712: weak evidence
- SCO2720: weak evidence
- SCO0987: weak evidence
- SCO0984: weak evidence
- SCO0983: weak evidence
- SCO4401: weak evidence
- SCO1293: weak evidence
- SCO2588: weak evidence
- SCO1740: weak evidence
- purF (SCO4086): weak evidence
- purE (SCO3059), phosphoribosylaminoimidazole carboxylase catalytic subunit PurE: weak evidence
- SCO3181: weak evidence
- SCO2214: weak evidence
- SCO6649: weak evidence
- nrdS (SCO5224), AraC family transcription regulator: weak evidence
- SCO0034, hypothetical protein: strong evidence
- SCO4891: weak evidence
- SCO0770: weak evidence
- SCO1358: weak evidence
- SCO1354: weak evidence
- SCO4874: weak evidence
- SCO5878: weak evidence
- SCO5702: weak evidence
- SCO1826: weak evidence
- SCO0992: weak evidence
- SCO3517: weak evidence
- SCO0253: weak evidence
- SCO3648: weak evidence
- SCO2200: weak evidence
- SCO6587: weak evidence
- SCO6588: weak evidence
- SCO6691: weak evidence
- SCO7610: weak evidence
- SCO7164: weak evidence
- SCO7503: weak evidence
- SCO1901: weak evidence
- SCO1906: strong evidence
- pat (SCO3944): weak evidence
- SCO4645: weak evidence
- SCO5840: weak evidence
- SCO0839: weak evidence
- SCO5934: weak evidence
- SCO2475: weak evidence
- SCO2878, hypothetical protein: strong evidence
- SCO6025: weak evidence
- SCO7156: weak evidence
- SCO2348: weak evidence
- SCO0759: weak evidence
- SCO4988: weak evidence
- SCO0359: weak evidence
- SCO1336: weak evidence
- SCO0224: weak evidence
- SCO4216: weak evidence
- SCO5850: weak evidence
- SCO0534: weak evidence
- SCO5581: weak evidence
- SCO2046: weak evidence
- SCO2685: weak evidence
- SCO3790: strong evidence
- SCO3797: weak evidence
- SCO3796: weak evidence
- SCO6782: weak evidence
- ctaD1 (SCO2155): weak evidence
- SCO0323: weak evidence
- SCO0324: weak evidence
- SCO1812: weak evidence
- SCO1077: weak evidence
- SCO5957: weak evidence
- SCO1674: weak evidence
- SCO5316, acyl carrier protein: weak evidence
- SCO3782: weak evidence
- SCO3785: weak evidence
- SCO4836: weak evidence
- SCO4305: weak evidence
- SCO5189: weak evidence
- SCO5946: weak evidence
- SCO1448: weak evidence
- SCO3683: weak evidence
- SCO2532: strong evidence
- SCO3204: weak evidence
- SCO3201: weak evidence
- SCO3209: weak evidence
- SCO3208: weak evidence
- SCO2339: weak evidence
- SCO2334: weak evidence
- SCO6143: weak evidence
- SCO7252: weak evidence
- SCO7251: weak evidence
- SCO0498: weak evidence
- SCO0495: weak evidence
- SCO0494: weak evidence
- SCO7436: weak evidence
- SCO0657: weak evidence
- SCO7438: weak evidence
- SCO1308: weak evidence
- SCO7428: weak evidence
- SCO1306: weak evidence
- SCO1305: weak evidence
- SCO4973: weak evidence
- SCO4552: weak evidence
- SCO3434: weak evidence
- SCO1694: weak evidence
- SCO1697: weak evidence
- SCO2503: weak evidence
- pyrR (SCO1488): weak evidence
- SCO3219: weak evidence
- SCO3697: weak evidence
- SCO7684: weak evidence
- SCO0484: weak evidence
- SCO7111: weak evidence
- SCO7445: weak evidence
- SCO0464: weak evidence
- SCO4363: weak evidence
- SCO0261: weak evidence
- SCO5284: weak evidence
- trxC (SCO0885), thioredoxin: weak evidence
- SCO0917: weak evidence
- SCO4373: weak evidence
- SCO0919: weak evidence
- SCO1739: weak evidence
- SCO6276, secreted protein: weak evidence
- SCO3772: weak evidence
- SCO5032, alkyl hydroperoxide reductase: weak evidence
- SCO6278, integral membrane transport protein: weak evidence
- SCO4937: weak evidence
- gudD (SCO2542): weak evidence
- SCO6458: weak evidence
- SCO7217: weak evidence
- metG (SCO3792): weak evidence
- SCO0670: weak evidence
- SCO3459: weak evidence
- SCO0457: weak evidence
- SCO4802: weak evidence
- SCO4024, integral membrane efflux protein: weak evidence
- SCO4878: strong evidence
- fbpC (SCO5648): weak evidence
- SCO4972: weak evidence
- SCO2982: weak evidence
- SCO5681: weak evidence
- SCO4480: weak evidence
- SCO5191: weak evidence
- SCO0921: weak evidence
- SCO0926: weak evidence
- wblA (SCO3579): weak evidence
- SCO3346: weak evidence
- SCO2296: weak evidence
- SCO3770: weak evidence
- hrdC (SCO0895): weak evidence
- SCO3779: weak evidence
- SCO7669: weak evidence
- SCO6847: weak evidence
- SCO0448: weak evidence
- SCO0117: weak evidence
- SCO4165: weak evidence
- SCO0069: weak evidence
- SCO2997: weak evidence
- nsrR (SCO7427): weak evidence
- SCO5989: weak evidence
- SCO3592, hypothetical protein: weak evidence
- SCO2987, regulatory protein: weak evidence
- SCO2286, alkaline phosphatase: strong evidence
- SCO2375: weak evidence
- SCO6291: weak evidence
- SCO6277: weak evidence
- SCO6274: weak evidence
- SCO6273, type I polyketide synthase: weak evidence
- SCO6279, diaminobutyrate-pyruvate aminotransferase: weak evidence
- SCO1890: weak evidence
- SCO4171: weak evidence

Repressed targets (392):
- SCO2969: weak evidence
- SCO2614: weak evidence
- SCO5109: weak evidence
- ilvC2 (SCO7154): weak evidence
- ilvC1 (SCO5514): weak evidence
- SCO2962: weak evidence
- SCO5539: weak evidence
- SCO5249: weak evidence
- SCO3145: weak evidence
- SCO6266, ScbA protein: weak evidence
- SCO7249: weak evidence
- SCO3033: weak evidence
- SCO6606: weak evidence
- SCO0736: weak evidence
- SCO4611: weak evidence
- SCO4293: weak evidence
- SCO4926: weak evidence
- gcvP (SCO1378): weak evidence
- SCO2971: weak evidence
- SCO5414: weak evidence
- SCO4431: weak evidence
- SCO0955: weak evidence
- SCO3820: weak evidence
- SCO1773: weak evidence
- SCO2158: weak evidence
- SCO5071, hydroxylacyl-CoA dehydrogenase: weak evidence
- SCO1980: weak evidence
- SCO1981: weak evidence
- SCO7657: weak evidence
- SCO7654: weak evidence
- SCO0381: weak evidence
- SCO0380: weak evidence
- SCO0382: weak evidence
- SCO0389: weak evidence
- SCO6927: weak evidence
- SCO6928: weak evidence
- SCO0702: weak evidence
- SCO4607: weak evidence
- SCO1546: weak evidence
- SCO2940: weak evidence
- SCO5733: weak evidence
- SCO5884: weak evidence
- SCO5731: weak evidence
- SCO5886: weak evidence
- SCO5881, response regulator: weak evidence
- SCO5883: weak evidence
- SCO5889: weak evidence
- SCO4978: weak evidence
- rspG (SCO4660): weak evidence
- SCO4425, sigma-like protein: strong evidence
- SCO1160: weak evidence
- SCO4571: weak evidence
- SCO2013: weak evidence
- SCO2012: weak evidence
- SCO2010: weak evidence
- SCO2492: weak evidence
- SCO2122: weak evidence
- SCO3617: weak evidence
- SCO3615: weak evidence
- SCO2231, maltose-binding protein: weak evidence
- glnA (SCO2198), glutamine synthetase I: strong evidence
- glnD (SCO5585), PII uridylyl-transferase: strong evidence
- glnR (SCO4159), transcriptional regulatory protein: strong evidence
- SCO3058: weak evidence
- SCO3050: weak evidence
- fusA (SCO4661): weak evidence
- SCO7286: weak evidence
- SCO7628: weak evidence
- SCO0396: weak evidence
- SCO0398: weak evidence
- SCO6930: weak evidence
- SCO6931: weak evidence
- SCO6932: weak evidence
- nuoA (SCO4562): weak evidence
- SCO4127: weak evidence
- SCO4257: weak evidence
- SCO4256: weak evidence
- SCO0884: weak evidence
- SCO4258: weak evidence
- SCO5892: weak evidence
- SCO5894: weak evidence
- SCO5895: weak evidence
- SCO5898: weak evidence
- SCO5899: weak evidence
- SCO5479: weak evidence
- SCO5476: weak evidence
- SCO0971: weak evidence
- SCO1113: weak evidence
- SCO2954: weak evidence
- SCO5275: weak evidence
- SCO3538: weak evidence
- SCO5074, dehydratase: weak evidence
- SCO5077, hypothetical protein: weak evidence
- SCO1020: weak evidence
- SCO5078: weak evidence
- SCO5079: weak evidence
- SCO1591: weak evidence
- SCO5385: weak evidence
- SCO2487: weak evidence
- SCO3289: weak evidence
- SCO3288: weak evidence
- SCO1627: weak evidence
- SCO1626: weak evidence
- SCO1628: weak evidence
- SCO3848: weak evidence
- SCO6722: weak evidence
- SCO6654: weak evidence
- SCO6650: weak evidence
- SCO6832: weak evidence
- SCO7296: weak evidence
- SCO2117: weak evidence
- sigH (SCO5243), RNA polymerase sigma factor: weak evidence
- era (SCO2539): weak evidence
- cysH (SCO6100): weak evidence
- SCO0505: weak evidence
- SCO0217: weak evidence
- SCO0216: weak evidence
- SCO0212: weak evidence
- SCO6944: weak evidence
- SCO1560: weak evidence
- SCO5662: weak evidence
- SCO1566: weak evidence
- SCO5711: weak evidence
- SCO6949: weak evidence
- SCO2727: weak evidence
- SCO4409: weak evidence
- purQ (SCO4078): weak evidence
- purH (SCO4814): weak evidence
- purL (SCO4079): weak evidence
- SCO5444: weak evidence
- SCO3855: weak evidence
- ribBA (SCO1441): weak evidence
- SCO2210, glutamine synthetase: strong evidence
- SCO2217: weak evidence
- ctaD2 (SCO7234): weak evidence
- SCO6732: weak evidence
- SCO0379, catalase: weak evidence
- SCO0374: weak evidence
- SCO4895: weak evidence
- carB (SCO1483): weak evidence
- ilvD (SCO3345): weak evidence
- SCO6195, acetyl-coenzyme A synthetase: weak evidence
- serC (SCO4366): weak evidence
- SCO4875: weak evidence
- SCO5879: weak evidence
- SCO1829: weak evidence
- SCO1820: weak evidence
- SCO5676: weak evidence
- SCO5906: weak evidence
- SCO2008: weak evidence
- SCO2114: weak evidence
- SCO2594: weak evidence
- SCO2592: weak evidence
- SCO2593: weak evidence
- tpiA (SCO1945): weak evidence
- SCO2207: weak evidence
- ligA1 (SCO5494): weak evidence
- cyc2 (SCO6073): weak evidence
- SCO3081: strong evidence
- SCO6102: weak evidence
- SCO6695: weak evidence
- SCO6214: weak evidence
- SCO7347: weak evidence
- SCO7617: weak evidence
- SCO7615: weak evidence
- SCO1346: weak evidence
- SCO4261, response regulator: strong evidence
- SCO1836: weak evidence
- SCO4869: weak evidence
- SCO1123: weak evidence
- SCO1121: weak evidence
- SCO2607: weak evidence
- SCO5597: weak evidence
- rpsF (SCO3906): weak evidence
- fumC (SCO5042): weak evidence
- SCO3893: weak evidence
- SCO3095: weak evidence
- SCO6118: weak evidence
- ftsY (SCO5580): weak evidence
- SCO7081: weak evidence
- hrdA (SCO2465): strong evidence
- SCO7574: weak evidence
- SCO0228: weak evidence
- SCO0222: weak evidence
- SCO5855: weak evidence
- SCO4328: weak evidence
- SCO5583, ammonium transporter: strong evidence
- SCO5584, nitrogen regulatory protein P-II: strong evidence
- SCO2915: weak evidence
- SCO1666: weak evidence
- SCO3310: weak evidence
- SCO2262: strong evidence
- SCO6569: weak evidence
- SCO6567: weak evidence
- SCO6164: weak evidence
- fabH1 (SCO2388): weak evidence
- SCO6763: weak evidence
- SCO6416: weak evidence
- SCO6414: weak evidence
- SCO6941: weak evidence
- SCO6419: weak evidence
- csd (SCO1921): weak evidence
- secF (SCO1515): weak evidence
- SCO4992: weak evidence
- SCO1322: weak evidence
- SCO4199: weak evidence
- ffh (SCO5586): weak evidence
- SCO5822: weak evidence
- SCO1814: weak evidence
- SCO4442: weak evidence
- tatC (SCO1632): weak evidence
- SCO5842: weak evidence
- dapD (SCO1916): weak evidence
- hisE (SCO1439): weak evidence
- SCO2073: weak evidence
- SCO1081: weak evidence
- SCO5311: weak evidence
- guaA (SCO4785): weak evidence
- recA (SCO5769): weak evidence
- SCO2786: weak evidence
- moaA (SCO1821): weak evidence
- SCO2257: weak evidence
- SCO2094: weak evidence
- guaB (SCO4770), inosine 5' monophosphate dehydrogenase: weak evidence
- SCO6570: weak evidence
- SCO6571: weak evidence
- purS (SCO4077): weak evidence
- SCO5355: weak evidence
- SCO7314, RNA polymerase sigma factor: weak evidence
- SCO5608: weak evidence
- ung1 (SCO1114): weak evidence
- SCO7048: weak evidence
- ctaF (SCO2154): weak evidence
- clpX (SCO2617): weak evidence
- ssb2 (SCO3907): weak evidence
- ctaE (SCO2151): weak evidence
- bfr (SCO2113): weak evidence
- SCO4947: weak evidence
- SCO5540: weak evidence
- SCO5018: weak evidence
- SCO5493: weak evidence
- SCO2408: weak evidence
- SCO2882: weak evidence
- SCO7384: weak evidence
- SCO6098: weak evidence
- SCO7303: weak evidence
- SCO0213: weak evidence
- SCO0014: weak evidence
- nuoC (SCO4564): weak evidence
- nuoF (SCO4567): weak evidence
- nuoG (SCO4568): weak evidence
- nuoH (SCO4569): weak evidence
- nuoN (SCO4575): weak evidence
- proA (SCO2585): weak evidence
- SCO4950: weak evidence
- SCO1050: weak evidence
- SCO4559: weak evidence
- rplT (SCO1598): weak evidence
- SCO5860: weak evidence
- SCO5202: weak evidence
- SCO3217, transcriptional regulator: weak evidence
- pyrH (SCO5626): weak evidence
- pyrC (SCO1486): weak evidence
- SCO3108: weak evidence
- SCO3101: weak evidence
- katA (SCO6204): weak evidence
- katG (SCO0560), catalase/peroxidase: weak evidence
- SCO7590: weak evidence
- SCO7443: weak evidence
- rpoZ (SCO1478): strong evidence
- rpoC (SCO4655): weak evidence
- rpoB (SCO4654): weak evidence
- rpoA (SCO4729): weak evidence
- SCO4034, RNA polymerase sigma factor: weak evidence
- SCO3622: weak evidence
- rpsE (SCO4719): weak evidence
- SCO5781: weak evidence
- rpsC (SCO4708): weak evidence
- rpsM (SCO4727): weak evidence
- rpsL (SCO4659): weak evidence
- rpsK (SCO4728): weak evidence
- rpsJ (SCO4701): weak evidence
- rpsI (SCO4735): weak evidence
- rpsH (SCO4716): weak evidence
- rpsT (SCO2563): weak evidence
- rpsS (SCO4706): weak evidence
- SCO1430: strong evidence
- rpsQ (SCO4711): weak evidence
- rpsZ (SCO4715): weak evidence
- SCO0260: weak evidence
- purA (SCO3629): weak evidence
- SCO2519: weak evidence
- SCO2517: weak evidence
- ahcY (SCO3023): weak evidence
- kbl (SCO6800): weak evidence
- SCO2357: weak evidence
- rplX (SCO4713): weak evidence
- rplV (SCO4707): weak evidence
- rplW (SCO4704): weak evidence
- SCO6983: weak evidence
- SCO6982: weak evidence
- rplR (SCO4718): weak evidence
- rplS (SCO5595): weak evidence
- rplP (SCO4709): weak evidence
- rplQ (SCO4730): weak evidence
- rplN (SCO4712): weak evidence
- rplO (SCO4721): weak evidence
- rplL (SCO4653): weak evidence
- rplM (SCO4734): weak evidence
- rplJ (SCO4652): weak evidence
- rplF (SCO4717): weak evidence
- rplD (SCO4703): weak evidence
- rplE (SCO4714): weak evidence
- rplB (SCO4705): weak evidence
- rplC (SCO4702): weak evidence
- hyuA (SCO6415): weak evidence
- metK (SCO1476): weak evidence
- SCO0144: weak evidence
- SCO7585: weak evidence
- SCO7580: weak evidence
- SCO5214: weak evidence
- sepF1 (SCO1749): weak evidence
- SCO4800: weak evidence
- SCO4809: weak evidence
- SCO5777: weak evidence
- SCO5776: weak evidence
- SCO5775: weak evidence
- SCO5774: weak evidence
- SCO4797: weak evidence
- SCO4574: weak evidence
- SCO5513: weak evidence
- SCO5512: weak evidence
- SCO5515: weak evidence
- SCO4777: weak evidence
- SCO1507: weak evidence
- SCO1182: weak evidence
- SCO1189: weak evidence
- SCO5177: weak evidence
- SCO5197: weak evidence
- SCO2743: weak evidence
- SCO0923: weak evidence
- SCO0922: weak evidence
- SCO0924: weak evidence
- SCO0929: weak evidence
- pstB (SCO4139): weak evidence
- SCO5885: weak evidence
- nuoK2 (SCO4572): weak evidence
- SCO6198: weak evidence
- SCO6626: weak evidence
- SCO6621: weak evidence
- SCO6623: weak evidence
- aroH (SCO2115): weak evidence
- SCO5541: weak evidence
- pckG (SCO4979): weak evidence
- SCO6532: weak evidence
- SCO6534: weak evidence
- SCO6535: weak evidence
- SCO6448: weak evidence
- SCO6449: weak evidence
- SCO6992: weak evidence
- SCO7460: weak evidence
- SCO7716: weak evidence
- SCO7715: weak evidence
- rpmI (SCO1599): weak evidence
- rpmC (SCO4710): weak evidence
- rpmD (SCO4720): weak evidence
- SCO5761: weak evidence
- SCO0286: weak evidence
- SCO5088, actinorhodin polyketide beta-ketoacyl synthase beta subunit: weak evidence
- SCO2627: weak evidence
- SCO1082: weak evidence
- SCO1087: weak evidence
- SCO5507: weak evidence
- SCO5693: weak evidence
- SCO2199: weak evidence
- SCO2197: weak evidence
- SCO5185: weak evidence
- glpK1 (SCO0509): weak evidence
- gmk (SCO1479): weak evidence
- SCO3373: weak evidence
- dxs1 (SCO6768): weak evidence
- SCO6504: weak evidence
- SCO6503: weak evidence
- SCO6502: weak evidence
- SCO7271: weak evidence
- SCO7016: weak evidence
- SCO0616: weak evidence
- SCO7472: weak evidence
- qcrB (SCO2148): weak evidence
- SCO0721: weak evidence
- SCO0546: weak evidence
- SCO7215: weak evidence

Targets with both effects (28):
- SCO5880: weak evidence
- SCO4873: weak evidence
- SCO5893: weak evidence
- SCO5890: weak evidence
- SCO5891: weak evidence
- SCO5896: weak evidence
- SCO5897: weak evidence
- SCO1597: weak evidence
- SCO1968, secreted hydrolase: strong evidence
- SCO1565, glycerophosphoryl diester phosphodiesterase: strong evidence
- purM (SCO4087): weak evidence
- SCO5447: strong evidence
- serS (SCO3961): weak evidence
- SCO4879, hypothetical protein: strong evidence
- SCO4880, transferase: weak evidence
- SCO4881, polysaccharide biosynthesis related protein: weak evidence
- ybeY (SCO2533): weak evidence
- fabH3 (SCO5888): weak evidence
- SCO4230, response regulator: strong evidence
- SCO4228, phosphate transport system regulator: strong evidence
- SCO4229, sensor kinase: strong evidence
- SCO4142, phosphate-binding protein precursor: strong evidence
- SCO4141: weak evidence
- SCO4140: weak evidence
- redD (SCO5877), transcriptional regulator RedD: weak evidence
- SCO7697, secreted hydrolase: strong evidence
- SCO5887: weak evidence
- qcrA (SCO2149): weak evidence

Targets with no stated sign (1659):
- SCO1527: weak evidence
- rbfA (SCO5708): weak evidence
- SCO2244: weak evidence
- SCO1521: weak evidence
- SCO4594: weak evidence
- SCO2611: weak evidence
- SCO2610: weak evidence
- SCO1528: weak evidence
- SCO1529: weak evidence
- SCO1489, DNA-binding protein: weak evidence
- pafA (SCO1640): weak evidence
- SCO2968: weak evidence
- SCO4352: weak evidence
- SCO4353: weak evidence
- SCO4351: weak evidence
- SCO4354: weak evidence
- SCO5401: weak evidence
- SCO5400: weak evidence
- SCO5405: weak evidence
- SCO5404: weak evidence
- SCO4459: weak evidence
- SCO2961: weak evidence
- SCO2763: weak evidence
- SCO2960: weak evidence
- SCO2765: weak evidence
- SCO2764: weak evidence
- cmk (SCO1760): weak evidence
- SCO0943: weak evidence
- SCO0942: weak evidence
- SCO0941: weak evidence
- SCO0944: weak evidence
- SCO5535: weak evidence
- SCO5534: weak evidence
- SCO1092: weak evidence
- SCO5533: weak evidence
- SCO1091: weak evidence
- SCO2817: weak evidence
- SCO3368: weak evidence
- SCO2812: weak evidence
- SCO2811: weak evidence
- SCO2810: weak evidence
- SCO3814: weak evidence
- SCO3366: weak evidence
- SCO3367: weak evidence
- SCO3813: weak evidence
- SCO5248: weak evidence
- SCO3565: weak evidence
- SCO3566: weak evidence
- SCO3560: weak evidence
- SCO3561: weak evidence
- SCO3562: weak evidence
- SCO7172: weak evidence
- SCO1209: weak evidence
- SCO1708: weak evidence
- SCO1709: weak evidence
- SCO1707: weak evidence
- SCO3962: weak evidence
- SCO3963: weak evidence
- SCO2146: weak evidence
- SCO2561: weak evidence
- SCO3384: weak evidence
- SCO3385: weak evidence
- SCO3381: weak evidence
- SCO6044: weak evidence
- SCO6513: weak evidence
- SCO6511: weak evidence
- SCO6041: weak evidence
- SCO6042: weak evidence
- SCO6043: weak evidence
- SCO6265, gamma-butyrolactone binding protein: weak evidence
- SCO7398: weak evidence
- SCO6260: weak evidence
- SCO6261: weak evidence
- SCO7393: strong evidence
- SCO7392: weak evidence
- SCO6269: weak evidence
- yidC (SCO3883): weak evidence
- SCO6095: weak evidence
- SCO3035: weak evidence
- SCO6604: weak evidence
- SCO6602: weak evidence
- SCO6603: weak evidence
- SCO7807: weak evidence
- SCO7806: weak evidence
- SCO7805: weak evidence
- SCO7804: weak evidence
- SCO7809: weak evidence
- SCO7808: weak evidence
- SCO6231: weak evidence
- SCO6869: weak evidence
- SCO7102: weak evidence
- SCO6466: weak evidence
- SCO6467: weak evidence
- SCO7104: weak evidence
- SCO7739: weak evidence
- SCO7738: weak evidence
- kdpA (SCO3718): weak evidence
- SCO2682: weak evidence
- atpI (SCO5366): weak evidence
- SCO7025: weak evidence
- SCO7024: weak evidence
- SCO2681: weak evidence
- SCO7021: weak evidence
- SCO7020: weak evidence
- SCO7023: weak evidence
- SCO7029: weak evidence
- SCO7028: weak evidence
- SCO0551: weak evidence
- SCO0552: weak evidence
- SCO4614: weak evidence
- SCO4613: weak evidence
- SCO4612: weak evidence
- SCO1791: weak evidence
- SCO1062: weak evidence
- SCO6069: weak evidence
- SCO4291: weak evidence
- SCO4920: weak evidence
- SCO4107: weak evidence
- atpE (SCO5368): weak evidence
- SCO4108: weak evidence
- SCO1551: weak evidence
- SCO2609: weak evidence
- SCO1557: weak evidence
- SCO2603: strong evidence
- SCO2970: weak evidence
- SCO2604: weak evidence
- SCO2605: weak evidence
- gcvH (SCO5471): weak evidence
- SCO1397: strong evidence
- SCO1390, PTS system sugar phosphotransferase component IIA: weak evidence
- SCO1393: strong evidence
- SCO1392: weak evidence
- SCO1399: weak evidence
- SCO1398: weak evidence
- ftsK (SCO5750): weak evidence
- ftsH (SCO5587): weak evidence
- SCO5742: weak evidence
- SCO5748: weak evidence
- SCO2770: weak evidence
- SCO2771: weak evidence
- SCO4432: weak evidence
- whiB (SCO3034), sporulation regulatory protein: weak evidence
- glgC (SCO0961): weak evidence
- SCO5520: weak evidence
- rpmG2 (SCO4635): weak evidence
- rpmG1 (SCO3428): weak evidence
- SCO1985: weak evidence
- smc (SCO5577): weak evidence
- SCO0290: weak evidence
- SCO2557: weak evidence
- prfB (SCO2972): weak evidence
- SCO2558: weak evidence
- SCO5532: weak evidence
- SCO5259: weak evidence
- SCO6712: weak evidence
- SCO3020: weak evidence
- SCO1777: weak evidence
- glgE2 (SCO7335): weak evidence
- glgE1 (SCO5443): weak evidence
- SCO1851: weak evidence
- SCO3731: strong evidence
- glyA (SCO5470): weak evidence
- SCO2398: weak evidence
- SCO2399: weak evidence
- SCO2397: weak evidence
- SCO2157: weak evidence
- SCO3811: weak evidence
- SCO3603: weak evidence
- SCO3602: weak evidence
- SCO3605: weak evidence
- SCO3604: weak evidence
- SCO3607: weak evidence
- SCO3609: weak evidence
- SCO3608: weak evidence
- SCO2818: weak evidence
- SCO6078: weak evidence
- SCO6071: weak evidence
- SCO6070: weak evidence
- SCO6077: weak evidence
- SCO7388: weak evidence
- SCO6709: weak evidence
- SCO6708: weak evidence
- SCO6259: weak evidence
- SCO6704: weak evidence
- SCO6703: weak evidence
- SCO6702: weak evidence
- SCO7387: weak evidence
- ribA1 (SCO2687): weak evidence
- SCO7259: weak evidence
- SCO3043: weak evidence
- SCO3042: weak evidence
- SCO3041: weak evidence
- SCO3045: weak evidence
- SCO5246: weak evidence
- SCO4370: weak evidence
- SCO4371: weak evidence
- SCO2461: weak evidence
- SCO7811: weak evidence
- SCO7812: weak evidence
- SCO7813: weak evidence
- SCO7817: weak evidence
- SCO7818: weak evidence
- SCO6813: weak evidence
- SCO6812: weak evidence
- SCO6811: weak evidence
- SCO6817: weak evidence
- SCO6816: weak evidence
- mqnA (SCO4506): weak evidence
- SCO0639: weak evidence
- SCO6492: weak evidence
- SCO6491: weak evidence
- SCO6490: weak evidence
- SCO6431: weak evidence
- SCO7728: weak evidence
- SCO7720: weak evidence
- SCO7721: weak evidence
- SCO6926: weak evidence
- SCO6432: weak evidence
- SCO1983: weak evidence
- SCO6436: weak evidence
- SCO7030: weak evidence
- SCO7031: weak evidence
- SCO7037: weak evidence
- ectB (SCO1865): weak evidence
- SCO0705: weak evidence
- SCO0707: weak evidence
- SCO0706: weak evidence
- rsmI (SCO3153): weak evidence
- SCO1984: weak evidence
- SCO0091: weak evidence
- dapA1 (SCO1912): weak evidence
- SCO7823: weak evidence
- SCO0097: weak evidence
- SCO0096: weak evidence
- SCO0099: weak evidence
- SCO4280: weak evidence
- SCO4281: weak evidence
- SCO4930: weak evidence
- SCO4931: weak evidence
- SCO4286: weak evidence
- SCO4287: weak evidence
- SCO4288: weak evidence
- SCO4289: weak evidence
- SCO4117: weak evidence
- SCO4119: weak evidence
- SCO1544: weak evidence
- SCO1545: weak evidence
- SCO1547: strong evidence
- SCO1548: weak evidence
- SCO5642: weak evidence
- SCO5640: weak evidence
- SCO1384: weak evidence
- SCO1385: weak evidence
- SCO1389: weak evidence
- SCO5399: weak evidence
- SCO5468: weak evidence
- aroA2 (SCO6819): weak evidence
- SCO5460: weak evidence
- SCO5467: weak evidence
- SCO5396: weak evidence
- SCO0967: weak evidence
- SCO0966: weak evidence
- SCO4420: weak evidence
- SCO4421: weak evidence
- SCO4422: weak evidence
- SCO0962: weak evidence
- SCO1166: weak evidence
- SCO1167: weak evidence
- SCO1164: weak evidence
- SCO1165: weak evidence
- SCO0969: weak evidence
- SCO0968: weak evidence
- rimP (SCO5703): weak evidence
- SCO0292: weak evidence
- SCO0291: weak evidence
- rimM (SCO5593): weak evidence
- SCO4795: weak evidence
- SCO2833: weak evidence
- SCO2832: weak evidence
- SCO3542: weak evidence
- SCO5260: weak evidence
- SCO2837: weak evidence
- SCO3541: weak evidence
- SCO2838: weak evidence
- SCO1137: weak evidence
- SCO3548: weak evidence
- SCO5063: weak evidence
- SCO2018: weak evidence
- SCO2017: weak evidence
- SCO2016: weak evidence
- SCO2015: weak evidence
- SCO2014: weak evidence
- frc (SCO6583): weak evidence
- SCO1761: weak evidence
- SCO1762: weak evidence
- SCO1763: weak evidence
- SCO1764: weak evidence
- SCO1765: weak evidence
- SCO4526: weak evidence
- SCO2493: weak evidence
- SCO2497: weak evidence
- SCO2496: weak evidence
- SCO2495: weak evidence
- SCO2494: weak evidence
- SCO3942: weak evidence
- SCO3943: weak evidence
- SCO3940: weak evidence
- SCO3941: weak evidence
- SCO3945, cytochrome oxidase subunit I: weak evidence
- SCO4579: weak evidence
- SCO4799: weak evidence
- SCO6898: weak evidence
- SCO2125: weak evidence
- lepA (SCO2562): weak evidence
- crcB1 (SCO7044): weak evidence
- crcB2 (SCO7046): weak evidence
- SCO3613: weak evidence
- SCO3611: weak evidence
- gpmA (SCO4209): weak evidence
- gpmI (SCO6818): weak evidence
- rnc (SCO5572): weak evidence
- SCO7751: weak evidence
- SCO6710: weak evidence
- SCO6711: weak evidence
- SCO6240: weak evidence
- SCO6395: weak evidence
- SCO6396: weak evidence
- SCO7282: weak evidence
- SCO7825: weak evidence
- SCO7824: weak evidence
- SCO7826: weak evidence
- SCO6808: weak evidence
- SCO6809: weak evidence
- abfB (SCO5932): weak evidence
- speE1 (SCO2455): weak evidence
- SCO6488: weak evidence
- SCO6489: weak evidence
- SCO7753: weak evidence
- SCO7752: weak evidence
- SCO7750: weak evidence
- SCO7757: weak evidence
- SCO7756: weak evidence
- SCO7755: weak evidence
- SCO7754: weak evidence
- SCO1188: weak evidence
- SCO6937: weak evidence
- SCO1992: weak evidence
- SCO6938: weak evidence
- SCO4638: weak evidence
- SCO4630: weak evidence
- SCO4637: weak evidence
- SCO4636: weak evidence
- SCO0080: weak evidence
- SCO0403: weak evidence
- SCO4129: weak evidence
- SCO0407: weak evidence
- SCO0404: weak evidence
- SCO0405: weak evidence
- SCO4125: weak evidence
- SCO4126: weak evidence
- ecaA (SCO7008): weak evidence
- SCO4123: weak evidence
- SCO4254: weak evidence
- SCO4253: weak evidence
- SCO4252: weak evidence
- SCO4251: weak evidence
- SCO0881: weak evidence
- ribH (SCO1440): weak evidence
- SCO1377: weak evidence
- SCO1376: weak evidence
- SCO1375: weak evidence
- SCO2313: weak evidence
- SCO5728: weak evidence
- SCO5729: weak evidence
- ppc (SCO3127): weak evidence
- ppk (SCO4145): weak evidence
- recD2 (SCO2737): weak evidence
- SCO5473: weak evidence
- SCO5477, oligopeptide-binding lipoprotein: weak evidence
- SCO0970: weak evidence
- SCO2957: weak evidence
- SCO2824: weak evidence
- SCO2822: weak evidence
- SCO2823: weak evidence
- SCO1754: weak evidence
- SCO1025: weak evidence
- SCO1023: weak evidence
- SCO2009: weak evidence
- SCO1021: strong evidence
- SCO2004: weak evidence
- SCO2005: weak evidence
- SCO2006: weak evidence
- SCO2007: weak evidence
- SCO1596: weak evidence
- SCO1593: weak evidence
- SCO1592: weak evidence
- SCO2480: weak evidence
- SCO2481: weak evidence
- truB (SCO5709): weak evidence
- SCO3281: weak evidence
- SCO3280: weak evidence
- SCO3282: weak evidence
- SCO3991: weak evidence
- SCO3990: weak evidence
- SCO3993: weak evidence
- SCO3992: weak evidence
- SCO3999: weak evidence
- SCO5531: weak evidence
- SCO3843: weak evidence
- SCO3847: weak evidence
- SCO7645: weak evidence
- SCO7644: weak evidence
- SCO3199: weak evidence
- SCO3198: weak evidence
- SCO3663: weak evidence
- SCO3662: weak evidence
- SCO7646: weak evidence
- SCO3665: weak evidence
- SCO3664: weak evidence
- SCO2226: weak evidence
- SCO2227: weak evidence
- SCO2228: weak evidence
- SCO6239: weak evidence
- SCO6238: weak evidence
- SCO6233: weak evidence
- SCO6232: weak evidence
- SCO6723: weak evidence
- SCO6237: weak evidence
- SCO6724: weak evidence
- SCO6235: weak evidence
- SCO6234: weak evidence
- SCO3061: weak evidence
- SCO3069: weak evidence
- SCO3264: weak evidence
- SCO3263: weak evidence
- SCO3262: weak evidence
- SCO3261: weak evidence
- SCO1978: weak evidence
- SCO6658: weak evidence
- SCO6347: weak evidence
- SCO6346: weak evidence
- SCO6345: weak evidence
- SCO6836: weak evidence
- SCO6833: weak evidence
- glmU (SCO3122): weak evidence
- SCO2628: weak evidence
- SCO5220: weak evidence
- nuoB1 (SCO4563): weak evidence
- SCO7632: strong evidence
- SCO7633: weak evidence
- SCO7634: weak evidence
- dmdR2 (SCO4017), iron dependent repressor: weak evidence
- SCO2442: weak evidence
- SCO7741: weak evidence
- SCO7742: weak evidence
- SCO7743: weak evidence
- SCO7744: weak evidence
- SCO7745: weak evidence
- SCO7746: weak evidence
- SCO7240: weak evidence
- SCO6901: weak evidence
- SCO6900: weak evidence
